Arabidopsis thaliana: enzymatic reactions outside pathways, EC 2.7 (part 1 of 2)

Source: AraCyc

Reactions (part 1 of 2):
- β-D-fructofuranose + ATP => H+ + β-D-fructofuranose 1-phosphate + ADP (EC 2.7.1.3; KETOHEXOKINASE-RXN)
   enzyme: ketohexokinase, encoded by AT5G43910, AT4G28706
- a 1-phosphatidyl-1D-myo-inositol + a very-long-chain (2'R)-2'-hydroxy-phytoceramide => an inositol-phospho-α hydroxyphytoceramide + a 1,2-diacyl-sn-glycerol (EC 2.7.1.227; RXN3O-581)
   enzyme: Phosphatidylinositol:ceramide inositolphosphotransferase 2, encoded by AT2G37940
   enzyme: inositol phosphorylceramide synthase, encoded by AT5G04500, AT3G54020, AT2G29525
- a [protein]-L-serine + ATP => a [protein]-O-(5'-adenylyl)-L-serine + pyrophosphate (EC 2.7.7.108; RXN-23254)
   enzyme: protein adenylyltransferase, encoded by AT5G13030
- 1-carboxyvinyl carboxyphosphonate + H+ <=> CO2 + 3-(hydroxyphosphinoyl)pyruvate (EC 2.7.8.23; 2.7.8.23-RXN)
   enzyme: carboxyvinyl-carboxyphosphonate phosphorylmutase, encoded by AT1G77060, AT1G21440
- ATP + 2-phospho-D-glycerate => ADP + 2,3-diphospho-D-glycerate + H+ (EC 2.7.2.16; RXN-20987)
   enzyme: 2-phosphoglycerate kinase, encoded by AT5G61450
- an α-D-glucan + H2O + ATP => [6-O-phospho-α-glucan] + AMP + phosphate + 2 H+ (EC 2.7.9.4; 2.7.9.4-RXN)
   enzyme: alpha-glucan, water dikinase, encoded by AT5G01260, AT4G24450
   enzyme: phosphoglucan, water dikinase, encoded by PWD (AT5G26570); evidence: PMID 19325165, 18419779, 15618411, 15686522, 11487701. Note: PWD (phosphoglucan, water dikinase) is a plastidial enzyme that plays a crucial role in starch degradation [PMID 19325165]. By phosphorylating the hydroxyl group on the C3 carbon of glucosyl residues in 6-phosphogluco-starch, PWD appears to promote starch solubilization [PMID 19325165]. In in vitro experiments, PWD only acts on the model substrate crystalline maltodextrin after this glucan has been pre-phosphorylated by GWD. For this presumed slightly disorderd crystalline poly-6-phosphogluco maltodextrin substrate, PWD has a specific activty of 2 nmol phosphate incorporated mg^-1 protein min^-1. Crystalline maltodextrin adopts a B-type allomorph, also found in the starch of Arabidopsis leaves, potato leaves, potato tubers, and amylose extender maize kernals and it is presumed that PWD will act on these starches after they have been acted on by a glucan, water dikinase like GWD [PMID 19325165, 18419779]. Within glucan chains, this enzymes seems to prefer phosphorylating the hydroxyl group on the C3 carbon of glucose [PMID 16914145, 15618411, 15686522]. PWD mRNA is expressed throughout the plant. PWD activity in vivo is expected to be high during the night when transitory starch reserves created during photosynthesis in the leaf are broken down to form usable sugars, such as sucrose. Consistent with this model, there is evidence that both PWD and GWD mRNA levels peak at the end of the light period, however, there is no evidence that the GWD protein levels change throughout the day [PMID 11487701] and it is not clear whether PWD protein levels fluctuate diurnally. The biological activity of this enzyme in vivo is supported by the phenotype of plants with downregulated PWD activity that have an overall elevation in the level of starch, but a reduced level of glucose-3-phosphate in their starch [PMID 15686522, 15618411].
   enzyme: α-glucan, water dikinase, encoded by GWD (AT1G10760); evidence: PMID 19325165, 18419779, 11487701. Note: GWD (glucan, water dikinase) is a monomeric protein found in the plastid that plays a crucial role in starch degradation [PMID 19325165]. By phosphorylating the hydroxyl group on the C6 carbon of glucosyl residues in starch, GWD appears to cause structural changes in starch that put it in a transition state where the phosphoglucan chains become less ordered, though they are still insoluble [PMID 19325165]. These glucans can then served as good substrates for the downstream enzyme PWD that promotes solubilization of the starch [PMID 15618411, 18419779, 19325165]. In in vitro experiments, GWD shows a preference for the model substrate crystalline maltodextrin, and has a specific activty of 56.3 +/- 4 nmol phosphate incorporated mg^-1 protein min^-1 with it. Crystalline maltodextrin adopts a B-type allomorph, also found in the starch of Arabidopsis leaves, potato leaves, and potato tubers, and starch in these tissues can be acted on by GWD, but the level of activity is significantly reduced. The next highest level of activity, measured for Arabidopsis leaves that lack functional GWD, is only 11.2 +/- 1.4 nmol phosphate incorporated mg^-1 protein min-1[PMID 18419779]. Within glucan chains, this enzymes seems to prefer phosphorylating the hydroxyl group on the C6 carbon of glucose [PMID 11487701, 16914145]. Analysis of the products formed by incubation of GWD with crystalline maltodextrin indicate it can form mono-, di-, and triphosphate glucan chains with degrees of polymerization ranging from 10-37 residues [PMID 18419779]. GWD activity in vivo is expected to be high during the night when transitory starch reserves created during photosynthesis in the leaf are broken down to form usable sugars, such as sucrose. Consistent with this model, there is evidence that GWD mRNA levels peak at the end of the light period, however, there is no evidence that the GWD protein levels change throughout the day [PMID 11487701]. The biological activity of this enzyme in vivo is supported by the phenotype of the sex1 GWD mutants that have reduced levels of glucose-6-phosphate in their starch. The elevated level of overall starch in these mutants highlights the importance of GWD for starch degradation [PMID 11487701].
- dihydroxyacetone + ATP => H+ + glycerone phosphate + ADP (EC 2.7.1.29; GLYCERONE-KINASE-RXN)
   enzyme: glycerone kinase, encoded by AT1G48430, AT3G17770
- GDP-α-D-glucose + phosphate <=> α-D-glucopyranose 1-phosphate + GDP + H+ (EC 2.7.7.69, 2.7.7.78; RXN-12486)
   enzyme: GDP-D-glucose phosphorylase, encoded by VTC5 (AT5G55120), VTC2 (AT4G26850); evidence: PMID 17877701. Note: Two genes, VTC2 and VTC5, in the Arabidopsis genome encode the GDP-L-galactose phosphorylase enzyme for ascorbate biosynthesis. VTC5 is generally expressed at a 100- to 1000-fold lower level than VTC2. VTC5 knockout mutants retain 80% of the wild-type ascorbate level suggesting VTC2 is the major isozyme. Double mutants of VTC2 VTC5 show growth arrest upon germination indicating that both enzymes are necessary for ascorbate biosynthesis.
- D-ribulose + ATP => H+ + ADP + D-ribulose 5-phosphate (EC 2.7.1.47; D-RIBULOKIN-RXN)
   enzyme: D-ribulokinase, encoded by AT2G21370, AT4G30310
- ATP + [6-O-phospho-α-glucan] + H2O => 3-O-phospho-[6-O-phospho-α-glucan] + AMP + phosphate + 2 H+ (EC 2.7.9.5; 2.7.9.5-RXN)
   enzyme: phosphoglucan, water dikinase, encoded by PWD (AT5G26570); evidence: PMID 19325165, 18419779, 15618411, 15686522, 11487701. Note: PWD (phosphoglucan, water dikinase) is a plastidial enzyme that plays a crucial role in starch degradation [PMID 19325165]. By phosphorylating the hydroxyl group on the C3 carbon of glucosyl residues in 6-phosphogluco-starch, PWD appears to promote starch solubilization [PMID 19325165]. In in vitro experiments, PWD only acts on the model substrate crystalline maltodextrin after this glucan has been pre-phosphorylated by GWD. For this presumed slightly disorderd crystalline poly-6-phosphogluco maltodextrin substrate, PWD has a specific activty of 2 nmol phosphate incorporated mg^-1 protein min^-1. Crystalline maltodextrin adopts a B-type allomorph, also found in the starch of Arabidopsis leaves, potato leaves, potato tubers, and amylose extender maize kernals and it is presumed that PWD will act on these starches after they have been acted on by a glucan, water dikinase like GWD [PMID 19325165, 18419779]. Within glucan chains, this enzymes seems to prefer phosphorylating the hydroxyl group on the C3 carbon of glucose [PMID 16914145, 15618411, 15686522]. PWD mRNA is expressed throughout the plant. PWD activity in vivo is expected to be high during the night when transitory starch reserves created during photosynthesis in the leaf are broken down to form usable sugars, such as sucrose. Consistent with this model, there is evidence that both PWD and GWD mRNA levels peak at the end of the light period, however, there is no evidence that the GWD protein levels change throughout the day [PMID 11487701] and it is not clear whether PWD protein levels fluctuate diurnally. The biological activity of this enzyme in vivo is supported by the phenotype of plants with downregulated PWD activity that have an overall elevation in the level of starch, but a reduced level of glucose-3-phosphate in their starch [PMID 15686522, 15618411].
- N-acetyl-D-glucosamine + ATP => N-acetyl-D-glucosamine 6-phosphate + H+ + ADP (EC 2.7.1.59; N-ACETYLGLUCOSAMINE-KINASE-RXN)
   enzyme: N-acetylglucosamine kinase, encoded by AT1G30540
- a [protein]-L-tyrosine + ATP => a [protein]-O-(5'-adenylyl)-L-tyrosine + pyrophosphate (EC 2.7.7.108; RXN-22442)
   enzyme: protein adenylyltransferase, encoded by AT5G13030
- 3-methylbut-3-en-1-yl phosphate + ATP => isopentenyl pyrophosphate + ADP (EC 2.7.4.26; RXN-10068)
   enzyme: isopentenyl phosphate kinase, encoded by AT1G26640
- CTP + dipalmitoyl phosphatidate + H+ <=> CDP-1,2-dipalmitoylglycerol + pyrophosphate (EC 2.7.7.41; RXNQT-4386)
   enzyme: dipalmitoyl phosphatidate cytidylyltransferase, encoded by CDS4 (AT2G45150), CDS5 (AT3G60620); located in plastid membrane, plastid
- a lipid A disaccharide + ATP => a lipid IVA + ADP + H+ (EC 2.7.1.130; RXN-22485)
   enzyme: tetraacyldisaccharide 4'-kinase, encoded by AT3G20480
- 2 L-1-phosphatidyl-sn-glycerol => a cardiolipin + glycerol (EC 2.7.8.41; CARDIOLIPSYN-RXN)
   enzyme: cardiolipin synthase, encoded by AT4G04870
- carboxyphosphinopyruvate + H+ => 3-(hydroxyphosphinoyl)pyruvate + CO2 (EC 2.7.8.23; RXN-10828)
   enzyme: carboxyvinyl-carboxyphosphonate phosphorylmutase, encoded by AT1G77060, AT1G21440
- a ceramide + ATP => a ceramide 1-phosphate + ADP + H+ (EC 2.7.1.138; CERAMIDE-KINASE-RXN)
   enzyme: D-erythro-sphingosine kinase, encoded by AT5G23450
   enzyme: Ceramide kinase, encoded by AT5G51290; evidence: PMID 14563678. Note: In vitro assay of the purified recombinant ceramide kinase showed that short chain ceramides (C6 and C8) are the effective substrates, whereas naturally occurring ceramides are not. The Km for C8 ceramide is 24.4 uM.
- ATP + D-gluconate => H+ + D-gluconate 6-phosphate + ADP (EC 2.7.1.12; GLUCONOKIN-RXN)
   enzyme: gluconokinase, encoded by AT2G16790
- a [pyruvate,phosphate dikinase]-phospho-L-threonine + phosphate + H+ => a [pyruvate,phosphate dikinase]-L-threonine + pyrophosphate (EC 2.7.4.27; RXN-13756)
   enzyme: ([Pyruvate, phosphate dikinase] phosphate) phosphotransferase, encoded by AT4G21210, AT3G01200
- H+ + β-nicotinamide D-ribonucleotide + ATP => NAD+ + pyrophosphate (EC 2.7.7.1; 2.7.7.1-RXN)
   enzyme: nicotinamide-nucleotide adenylyltransferase, encoded by AT5G55810
- ATP + a [protein] Ser/Thr => ADP + a [protein] (L-serine/L-threonine) phosphate + H+ (EC 2.7.11.34; RXN-24983)
   enzyme: NEK6-subfamily protein kinase, encoded by AT3G20860, AT3G12200
- a UDP-N-acetylmuramoyl-pentapeptide + di-trans,octa-cis-undecaprenyl phosphate => a N-acetylmuramoyl-pentapeptide-diphosphoundecaprenol + UMP (EC 2.7.8.13; RXN-9671)
   enzyme: phospho-N-acetylmuramoyl-pentapeptide-transferase, encoded by AT4G18270
- H+ + α-D-mannose 1-phosphate + GDP => GDP-α-D-mannose + phosphate (EC 2.7.7.22; MANNPGUANYLTRANGDP-RXN)
   enzyme: mannose-1-phosphate guanylyltransferase (GDP), encoded by VTC2 (AT4G26850); evidence: PMID 17877701. Note: Two genes, VTC2 and VTC5, in the Arabidopsis genome encode the GDP-L-galactose phosphorylase enzyme for ascorbate biosynthesis. VTC5 is generally expressed at a 100- to 1000-fold lower level than VTC2. VTC5 knockout mutants retain 80% of the wild-type ascorbate level suggesting VTC2 is the major isozyme. Double mutants of VTC2 VTC5 show growth arrest upon germination indicating that both enzymes are necessary for ascorbate biosynthesis.
- a [protein]-L-threonine + ATP => a [protein]-O-(5'-adenylyl)-L-threonine + pyrophosphate (EC 2.7.7.108; RXN-23255)
   enzyme: protein adenylyltransferase, encoded by AT5G13030
- H+ + α-D-xylose 1-phosphate + UTP <=> UDP-α-D-xylose + pyrophosphate (EC 2.7.7.11; 2.7.7.11-RXN)
   enzyme: UTP:xylose-1-phosphate uridylyltransferase, encoded by AT5G52560; evidence: PMID 16757173, 19509290. Note: USP is a UDP-sugar pyrophosphorylase with a broad substrate specificity [PMID 16757173, 17341835]. Therefore it is likely to participate in several related nucleotide sugar salvage pathways. It may also contribute to the de novo biosynthesis of UDP-GlcA via the UDP-α-D-glucuronate biosynthesis (from myo-inositol) pathway [PMID 16757173]. In one study, it was shown to have a preference for α-D-glucuronate 1-phosphate in the forward direction and UDP-α-D-glucuronate in the reverse direction in vitro. The enzyme also had a strict preference for UTP as a nucleotide donor and required Mn2+ or Mg2+ but did not function with Ca2+ [PMID 16757173]. There is some disagreement about whether the enzyme acts on β-L-arabinose 1-phosphate and α-D-xylose 1-phosphate at physiologically relevant levels [PMID 16757173, 17341835]. There was also no direct characterization of the ability of USP to act on α-D-galacturonate 1-phosphate (GalA-1-P), however, if purified recombinant USP is added to a reaction mixture containing the products of GalAK, including GalA-1-P, then UDP-α-D-galacturonate is formed [PMID 19509290]. Expression analysis indicates that USP transcripts are present in Arabidopsis seedlings, rosettes, and inflorescences and UDP-glucuronate pyrophosphorylase activity can also be detected in these organs and tissues although it cannot be conclusively attributed to USP [PMID 16757173].
- 2 UTP + N-acetyl-α-D-galactosamine 1-phosphate <=> 2 pyrophosphate + 2 UDP-N-acetyl-D-galactosamine (EC 2.7.7; RXNQT-4377)
   enzyme: N-acetylgalactosamine-1-phosphate uridylyltransferase, encoded by AT2G35020; evidence: PMID 20557289. Note: UDP-N-acetylglucosamine (UDP-GlcNAc) is an essential precursor for glycoprotein and glycolipid biosynthesis in plants and it can also serve as a regulatory modification on signaling proteins. This enzyme, GlcNAc1pUT2, is capable of synthesizing UDP-N-acetyl-α-D-glucosamine (UDP-GlcNAc) from UTP and N-acetyl-α-D-glucosamine 1-phosphate in vitro [PMID 20557289]. It can also catalyze the reverse reaction using UDP-GlcNAc and the less common 4-epimer, UDP-N-acetyl-D-galactosamine (UDP-GalNAc) [PMID 20557289]. In addition, unlike the related protein GlcNAc1pUT1, this enzyme can also act on α-D-glucopyranose 1-phosphate.
   enzyme: N-acetylgalactosamine-1-phosphate uridylyltransferase, encoded by AT1G31070; evidence: PMID 20557289. Note: UDP-N-acetylglucosamine (UDP-GlcNAc) is an essential precursor for glycoprotein and glycolipid biosynthesis in plants and it can also serve as a regulatory modification on signaling protein. This enzyme, GlcNAc1pUT1, is capable of synthesizing UDP-N-acetyl-α-D-glucosamine (UDP-GlcNAc) from UTP and N-acetyl-α-D-glucosamine 1-phosphate in vitro [PMID 20557289]. It can also catalyze the reverse reaction using UDP-GlcNAc and the less common 4-epimer, UDP-N-acetyl-D-galactosamine (UDP-GalNAc) [PMID 20557289]. The enzyme requires divalent cations, such as Mg2+ or Mn2+ to be active, but cannot utilize Ca2+. The enzyme maintains GlcNAc1pUT activity across a wide range of pH values and temperatures, but, shows optimum activity at a pH 7.6-8.0 and a temperature of 30-37 °C [PMID 20557289]. The enzyme appeared to be quite specific and did not show activity in vitro with several other nucleotide triphosphates or other sugar-1-phosphates [PMID 20557289].
- phosphate + ADP-D-ribose => D-ribose 5-phosphate + H+ + ADP (EC 2.7.7.35; 2.7.7.35-RXN)
   enzyme: ribose-5-phosphate adenylyltransferase, encoded by AT5G18200; evidence: PMID 16519510
- CDP-1-18:1(9Z)-2-18:1(9Z)-glycerol + sn-glycerol 3-phosphate <=> CMP + phosphatidylglycerophosphate (dioctadec-9-enoyl(Z)) + H+ (EC 2.7.8.5; RXNQT-4394)
   enzyme: 1-18:1(9Z)-2-18:1(9Z)-phosphatidylglycerolphosphate synthase, encoded by pgps2 (AT3G55030); evidence: PMID 12609031, 11741606. Note: In plant cells, phosphatidylglycerolphosphate synthase (PGPS) is located in mitochondria, plastids, and ER. Two PGPS have been characterized from Arabidopsis, PGPS1 and PGPS2. PGPS1 is dual-targeted to mitochondria and plastids[PMID 12609031], whereas PGPS2 is mainly found in the microsome fraction. Nonetheless, the two isozymes have similar properties. Both have a pH optimum of 8.5, a requirement for divalent cation, and very similar Kms for substrates in the micromolar range. Triton X-100 stimulates enzyme activity for both isozymes. The two isozymes are more active with CDP-dipalmitoylglycerol than with CDP-dioleoylglycerol.
- geraniol + ATP => geranyl monophosphate + ADP + H+ (EC 2.7.1.216; RXN-12307)
   enzyme: geraniol kinase, encoded by AT5G58560; evidence: PMID 21395888, 17425716. Note: FOLK is a farnesol kinase that can also act on geraniol and geranylgeraniol [PMID 21395888]. This enzyme might play a role in protecting Arabidopsis cells from a toxic build-up of several intermediates produced during the removal and recycling of farnesylated compounds from farnesylated proteins [PMID 17425716]. Experiments performed using membranes from Arabidopsis demonstrate that the enzyme responsible for producing (2E,6E)-farnesyl phosphate (FP) can accept ATP, CTP, GTP, or UTP. FOLK appears to be the sole enzyme responsible for this activity in Arabidopsis thaliana because folk mutants that do not express the gene have no measurable farnesol kinase activity [PMID 21395888]. Expression of this enzyme in yeast also led to the production of FP, however, the nucleotide preference of the enzyme could not be determined in that experimental system. There was no indication that FOLK phosphorylated FP to produce (2E,6E)-farnesyl phosphate in yeast. These results, in combination with the work done using Arabidopsis membrane fractions, indicate that a separate CTP-dependent enzyme likely acts as the FP kinase in Arabidopsis thaliana [PMID 21395888]. Interestingly, the phenotype of folk mutants reveals that they may play a role in abscisic acid signaling and carpel formation in Arabidopsis thaliana [PMID 21395888].
- CDP-1,2-dipalmitoylglycerol + sn-glycerol 3-phosphate <=> CMP + phosphatidylglycerolphosphate (1,2-di-palmitoyl) + H+ (EC 2.7.8.5; RXNQT-4393)
   enzyme: 1-16:0-2-16:0-phosphatidylglycerolphosphate synthase, encoded by pgps2 (AT3G55030); evidence: PMID 12609031, 11741606. Note: In plant cells, phosphatidylglycerolphosphate synthase (PGPS) is located in mitochondria, plastids, and ER. Two PGPS have been characterized from Arabidopsis, PGPS1 and PGPS2. PGPS1 is dual-targeted to mitochondria and plastids[PMID 12609031], whereas PGPS2 is mainly found in the microsome fraction. Nonetheless, the two isozymes have similar properties. Both have a pH optimum of 8.5, a requirement for divalent cation, and very similar Kms for substrates in the micromolar range. Triton X-100 stimulates enzyme activity for both isozymes. The two isozymes are more active with CDP-dipalmitoylglycerol than with CDP-dioleoylglycerol.
